Organism: Homo sapiens
Source: UniProt tissue, tissue

Members (6):
1. GPER1, GPR45, GPR62, HCAR1, LPAR5, TAAR2

Category: Basal forebrain